MNXR104693: Triacylglycerol acylhydrolase (18:1(11Z)/18:1(9Z)/18:3(5Z,9Z,12Z))

Reaction: 1,2-Diacyl-sn-glycerol (1-(11Z)-octadecenoyl,2-(9Z)-octadecenoyl, 18:1(11Z)/18:1(9Z)) (MNXM145566) + Pinolenic acid (18:3(5Z,9Z,12Z)) (MNXM145797) = Triacylglycerol (18:1(11Z)/18:1(9Z)/18:3(5Z,9Z,12Z)) (MNXM146643) + H2O (WATER)
Not balanced or not checked.
Compounds:
- 1,2-Diacyl-sn-glycerol (1-(11Z)-octadecenoyl,2-(9Z)-octadecenoyl, 18:1(11Z)/18:1(9Z)) (MNXM145566; biggM:12dgr18111Z1819Z)
- Pinolenic acid (18:3(5Z,9Z,12Z)) (MNXM145797; biggM:pa)
- Triacylglycerol (18:1(11Z)/18:1(9Z)/18:3(5Z,9Z,12Z)) (MNXM146643; biggM:tag18111Z1819Z1835Z9Z12Z)
- H2O (WATER; mnx:WATER), H2O, charge 0, SMILES [H]O[H]

The same reaction in each source database:
- BiGG TAGAH18111Z1819Z1835Z9Z12Z (Triacylglycerol acylhydrolase (18:1(11Z)/18:1(9Z)/18:3(5Z,9Z,12Z))): H+ + 1,2-Diacyl-sn-glycerol (1-(11Z)-octadecenoyl,2-(9Z)-octadecenoyl, 18:1(11Z)/18:1(9Z)) + Pinolenic acid (18:3(5Z,9Z,12Z)) = H2O H2O + Triacylglycerol (18:1(11Z)/18:1(9Z)/18:3(5Z,9Z,12Z))
- ModelSEED rxn35121 (triacylglycerol acylhydrolase (18:1(11Z)/18:1(9Z)/18:3(5Z,9Z,12Z)); R_TAGAH18111Z1819Z1835Z9Z12Z): H2O + Triacylglycerol (18:1(11Z)/18:1(9Z)/18:3(5Z,9Z,12Z)) = H+ + 1,2-Diacyl-sn-glycerol (1-(11Z)-octadecenoyl,2-(9Z)-octadecenoyl, 18:1(11Z)/18:1(9Z)) + pinolenic acid (18:3(5Z,9Z,12Z))
